Pathway figure: Canonical Notch signaling pathway
Paper: The molecular features of lung cancer stem cells in dedifferentiation process-driven epigenetic alterations. Valentina Masciale, et al. J Biol Chem. 2024 Dec;300(12). PMC11714729, F2
Text mining of the figure suggests these Homo sapiens genes: PSMB6, YY1, DLL1, NOTCH1, NOTCH2, NOTCH3, NOTCH4, ADAM10, SGCG, CSHL1, RBPJ, SMPX

Caption: Canonical Notch signaling pathway. The unactivated Notch receptor releases a soluble intracellular domain (NICD) after three hydrolysis events. Subsequently, the NICD translocates to the nucleus, where it forms a complex with the DNA-binding protein cellulose synthase-like, displacing a histone deacetylase (HDAc)-corepressor (CoR) complex from CSL. Components of an activation complex, such as MAML1 and histone acetyltransferases (HATs), are recruited to the NICD–CSL complex, leading to the transcriptional activation of Notch target genes
